MNXR195264: amidophosphoribosyltransferase

Reaction: Amidophosphoribosyltransferase + L-glutamine = Enzyme-ligand complex
Not balanced or not checked.
Compounds:
- Amidophosphoribosyltransferase (MNXM1137160; sabiorkM:3028)
- L-glutamine (MNXM37; chebi:58359), C5H10N2O3, charge 0, SMILES NC(=O)CC[C@H]([NH3+])C(=O)[O-]
- Enzyme-ligand complex (MNXM162296; sabiorkM:29030)
EC numbers: 2.4.2.14 (amidophosphoribosyltransferase)

The same reaction in each source database:
- SABIO-RK 15900: L-Glutamine + Amidophosphoribosyltransferase = Enzyme-ligand complex
